# G10555 + G10557(n) <=> di-trans,poly-cis-Undecaprenyl diphosphate + G10557(n+1)
KEGG reaction R06177

## Equation
G10555 + G10557(n) <=> di-trans,poly-cis-Undecaprenyl diphosphate + G10557(n+1)

## Compounds
* di-trans,poly-cis-Undecaprenyl diphosphate (C04574, C55H92O7P2)

## Enzymes
* peptidoglycan glycosyltransferase (EC 2.4.99.28)

## Orthologs
* penicillin-binding protein A (pbpA, K05364)
* penicillin-binding protein 1B (mrcB, K05365): E. coli mrcB

## Comment
* Same as: R04519
